One subsystem of Richards2016 - Genome-scale metabolic reconstruction of Methanococcus maripaludis (iMR539) (BioModels BIOMD0000001099), a genome-scale metabolic model of Methanococcus maripaludis: 6 reactions and 4 genes.

reaction | equation | compartment | EC | gene rule | PMID
ATP:4-amino-5-hydroxymethyl-2-methylpyrimidine 5-phosphotransferase | ATP + Toxopyrimidine ⇌ ADP + 4-Amino-5-phosphomethyl-2-methylpyrimidine | cytosol | 2.7.1.49 | MMP1639 | -
ATP:4-amino-2-methyl-5-phosphomethylpyrimidine phosphotransferase | ATP + 4-Amino-5-phosphomethyl-2-methylpyrimidine ⇌ ADP + 4-Amino-2-methyl-5-diphosphomethylpyrimidine | cytosol | 2.7.4.7 | MMP1639 | -
2-Methyl-4-amino-5-hydroxymethylpyrimidine-diphosphate:4-methyl-5- | H+ + 4-Amino-2-methyl-5-diphosphomethylpyrimidine + 4-Methyl-5--2-phosphoethyl-thiazole ⇌ PPi + Thiamine phosphate | cytosol | 2.5.1.3 | MMP1139 | -
ATP:thiamin-phosphate phosphotransferase | ATP + Thiamine phosphate ⇌ ADP + TPP | cytosol | 2.7.4.16 | MMP1124 | -
ATP:4-methyl-5-(2-hydroxyethyl)-thiazole 2-phosphotransferase | ATP + 4-Methyl-5--2-hydroxyethyl-thiazole ⇌ ADP + 4-Methyl-5--2-phosphoethyl-thiazole | cytosol | 2.7.1.50 | MMP1138 | -
ATP:thiamine phosphotransferase | ATP + Thiamin → ADP + Thiamine phosphate | cytosol | 2.7.1.89 | - | -

Genes: MMP1639, MMP1139, MMP1124, MMP1138

Subsystem: Thiamin Biosynthesis